Organism: Arabidopsis thaliana
EC: 2.3.1.92, 2.3.1.103

## Function
Involved in plants secondary metabolism. Functions as acyltransferase to form the sinapate ester sinapoylmalate. Also capable of catalyzing the formation of 1,2-bis-O-sinapoyl beta-D-glucoside.

## Reactions catalysed
1-O-Sinapoyl-beta-D-glucose + L-Malic acid => D-Glucose + Sinapoyl malate

Enzyme or complex: Sinapoylglucose---malate O-sinapoyltransferase (Serine carboxypeptidase-like 8, SCPL8, UniProt Q8RUW5)